Lipopolysaccharide biosynthesis

ModelSEED model template for mycobacteria. Each reaction is followed by the functional roles that bring it into a model.

H2O + Phosphoenolpyruvate + D-Arabinose5-phosphate => Phosphate + 3-Deoxy-D-manno-octulosonate8-phosphate (rxn02331; conditional)
  requires: 2-Keto-3-deoxy-D-manno-octulosonate-8-phosphate synthase (EC 2.5.1.55)
H2O + 3-Deoxy-D-manno-octulosonate8-phosphate => Phosphate + KDO (rxn02404; conditional)
  requires: 3-deoxy-D-manno-octulosonate 8-phosphate phosphatase (EC 3.1.3.45)
CTP + KDO => PPi + CMP-KDO (rxn02405; conditional)
  requires: 3-deoxy-manno-octulosonate cytidylyltransferase (EC 2.7.7.38)
CMP-KDO + Lipid IV(A) <=> CMP + H+ + KDO-lipid IV(A) (rxn03182; conditional)
  requires: Lipid IVA 3-deoxy-D-manno-octulosonic acid transferase (EC 2.4.99.12) [often with (EC 2.4.99.13) also]
CMP-KDO + KDO-lipid IV(A) <=> CMP + H+ + kdo2-lipid iva (rxn03439; conditional)
  requires: Lipid IVA 3-deoxy-D-manno-octulosonic acid transferase (EC 2.4.99.12) [often with (EC 2.4.99.13) also]
H2O + UDP-2,3-bis(3-hydroxytetradecanoyl)glucosamine => 2 H+ + UMP + Lipid X (rxn03130; conditional)
  requires: UDP-2,3-diacylglucosamine diphosphatase (EC 3.6.1.54)
UDP-2,3-bis(3-hydroxytetradecanoyl)glucosamine + Lipid X <=> UDP + H+ + Lipid A disaccharide (rxn03159; conditional)
  requires: Lipid-A-disaccharide synthase (EC 2.4.1.182)
ATP + Lipid A disaccharide <=> ADP + H+ + Lipid IV(A) (rxn03181; conditional)
  requires: Tetraacyldisaccharide 4'-kinase (EC 2.7.1.130)
Sedoheptulose7-phosphate <=> D-Glycero-D-manno-heptose7-phosphate (rxn03917; conditional)
Sedoheptulose7-phosphate <=> D-Glycero-D-manno-heptose7-phosphate (rxn03917; gapfilling)
Sedoheptulose7-phosphate <=> D-Glycero-D-manno-heptose7-phosphate (rxn03917; gapfilling)
ATP + D-Glycero-D-manno-heptose7-phosphate <=> ADP + H+ + D-Glycero-D-manno-heptose1-7-bisphosphate (rxn03918; conditional)
H2O + D-Glycero-D-manno-heptose1-7-bisphosphate => Phosphate + D-Glycero-D-manno-heptose1-phosphate (rxn03919; conditional)
  requires: D-glycero-D-manno-heptose 1,7-bisphosphate phosphatase (EC 3.1.1.-)
ATP + H+ + D-Glycero-D-manno-heptose1-phosphate <=> PPi + ADP-D-glycero-D-manno-heptose (rxn03916; conditional)
ADP-D-glycero-D-manno-heptose <=> ADP-L-glycero-D-manno-heptose (rxn03511; conditional)
  requires: ADP-L-glycero-D-manno-heptose-6-epimerase (EC 5.1.3.20)
UDP-3-O-(beta-hydroxymyristoyl)-D-glucosamine + HMA => UDP-2,3-bis(3-hydroxytetradecanoyl)glucosamine + ACP (rxn06723; conditional)
  requires: UDP-3-O-[3-hydroxymyristoyl] glucosamine N-acyltransferase (EC 2.3.1.191)
UDP-N-acetylglucosamine + H+ + HMA => UDP-3-O-(beta-hydroxymyristoyl)-N-acetylglucosamine + ACP (rxn06729; conditional)
  requires: Acyl-[acyl-carrier-protein]--UDP-N-acetylglucosamine O-acyltransferase (EC 2.3.1.129)
H2O + UDP-3-O-(beta-hydroxymyristoyl)-N-acetylglucosamine <=> Acetate + UDP-3-O-(beta-hydroxymyristoyl)-D-glucosamine (rxn03146; conditional)
  requires: UDP-3-O-[3-hydroxymyristoyl] N-acetylglucosamine deacetylase (EC 3.5.1.108)
Lauroyl-KDO2-lipid IV(A) + Myristoyl-ACP => kdo2-lipid a + ACP (rxn06848; conditional)
  requires: Lipid A biosynthesis (KDO) 2-(lauroyl)-lipid IVA acyltransferase (EC 2.3.1.-)
kdo2-lipid iva + Dodecanoyl-ACP => Lauroyl-KDO2-lipid IV(A) + ACP (rxn06865; conditional)
  requires: Lipid A biosynthesis lauroyl acyltransferase (EC 2.3.1.-)
Sedoheptulose7-phosphate <=> D-glycero-alpha-D-manno-Heptose 7-phosphate (rxn16611; gapfilling)
ATP + D-glycero-alpha-D-manno-Heptose 7-phosphate => ADP + H+ + D-glycero-alpha-D-manno-Heptose 1,7-bisphosphate (rxn16612; gapfilling)
H2O + D-glycero-alpha-D-manno-Heptose 1,7-bisphosphate <=> Phosphate + D-glycero-alpha-D-manno-Heptose 1-phosphate (rxn16613; gapfilling)
GTP + H+ + D-glycero-alpha-D-manno-Heptose 1-phosphate <=> PPi + GDP-D-glycero-alpha-D-manno-heptose (rxn16614; gapfilling)
ATP + KDO-lipid IV(A) => ADP + H+ + 4-O-Phospho-alpha-Kdo-(2->6)-lipid IVA (rxn16609; gapfilling)